# Survival motor neuron complex
Organism: Homo sapiens
Complex Portal accession: CPX-6031
Also called: SMN complex

Molecular chaperone that plays a catalyst role in the assembly of small nuclear ribonucleoproteins (snRNPs), the building blocks of the spliceosome, thus playing an important role in the splicing of cellular pre-mRNAs. With the PRMT5 methylosome complex (CPX-696), mediates the ordered assembly of the Sm complex (CPX-6033).

Gene Ontology: SMN complex (GO:0032797); spliceosomal snRNP assembly (GO:0000387)

Components:
- GEMIN2 (Gem-associated protein 2, UniProt O14893)
- GEMIN4 (Gem-associated protein 4, UniProt P57678)
- SMN1 (Survival motor neuron protein, UniProt Q16637)
- GEMIN5 (Gem-associated protein 5, UniProt Q8TEQ6)
- GEMIN6 (Gem-associated protein 6, UniProt Q8WXD5), 1 copy
- GEMIN7 (Gem-associated protein 7, UniProt Q9H840), 1 copy
- GEMIN8 (Gem-associated protein 8, UniProt Q9NWZ8)
- DDX20 (Probable ATP-dependent RNA helicase DDX20, UniProt Q9UHI6)
- STRAP (Serine-threonine kinase receptor-associated protein, UniProt Q9Y3F4)

Disease: Spinal muscular atrophy (SMA) refers to a group of inherited conditions that affect the muscles. The severity of the condition; the associated signs and symptoms; and the age at which symptoms develop varies by subtype. In general, people with SMA experience progressive weakness and atrophy of muscles involved in mobility, the ability to sit unassisted, and head control. Breathing and swallowing may also be affected in severe cases. SMA is generally caused by changes (mutations) in the SMN1 gene and is inherited in an autosomal recessive manner. Extra copies of the SMN2 gene modify the severity of SMA. Rare autosomal dominant (caused by mutations in DYNC1H1, BICD2, or VAPB genes) and X-linked (caused by mutations in UBA1) forms of SMA exist. Treatment is based on the signs and symptoms present in each person. [EFO:0008525]
Reactome: R-HSA-191881
PDB structures: 1y96
Evidence: biological system reconstruction evidence based on inference from background scientific knowledge used in manual assertion (ECO:0005547)
References: PMID 32485878, PMID 12067652, PMID 15120993